Pathway figure: Visualization of KEGG IL17 signaling pathway genes differentially perturbed (FDR < 0.05) in rat muscle infected with A
Paper: Molecular and Cellular Response to Experimental Anisakis pegreffii (Nematoda, Anisakidae) Third-Stage Larval Infection in Rats. Ivana Bušelić, et al. Front Immunol. 2018;9:2055. PMC6137129, Figure 8
Possible Homo sapiens genes, matched automatically to the figure's text: E11S, TRA, TAB3, TRAF6, TRAF2, GNE, TH, FADD, ELL, LIF, LCN2, BOLL

Caption: Visualization of KEGG IL17 signaling pathway genes differentially perturbed (FDR < 0.05) in rat muscle infected with A. pegreffii. Plotted using Pathview package for R/Bioconductor.
